Automatic matches of the figure's words to Homo sapiens gene names (unchecked): CDK2, CDKN1B, E2F4, RBL2, SYNM, AKT1, E2F1, TP73, NFATC4, APP, E2F3, RB1, SMPD2, TNF, NCAM1, FAS, CD40LG, CCL2, HOXA9, HSPB3
Automatic matches of the figure's words to Mus musculus gene names (unchecked): Cdk2, Cdkn1b, E2f4, Rbl2, Synm, Akt1, E2f1, Nfatc4, App, E2f3, Rb1, Smpd2, Tnf, Ncam1, Fas, Cd40lg, Ccl2, Hoxa9, Hspb3

Caption: Pathway analysis of deregulated genes upon miR-196a overexpression in keratinocytes. Shown is the most significant interaction network based on deregulated genes in miR-196a overexpressing keratinocytes, calculated by IPA. The network is termed “DNA replication, recombination and repair, cell cycle”. In grey, deregulated genes from gene expression profiling.
Paper: MicroRNA expression profile in head and neck cancer: HOX-cluster embedded microRNA-196a and microRNA-10b dysregulation implicated in cell proliferation. Patricia Severino, et al. BMC Cancer. 2013;13:533-533. PMC3826519, F7
Pathway figure: Deregulated genes upon miR-196a overexpression in keratinocytes
